3 reactions in ModelSEED biochemistry, ordered through shared intermediates.

1. RXN-9667.c (rxn25755): O2 + Donor-H2 + Linoleoyl-groups <=> 2 H2O + Acceptor + Alpha-linolenoyl-groups. EC 1.14.19.-
2. unnamed reaction (rxn44091): O2 + 2 H+ + 2 FERROCYTOCHROME-B5 + Linoleoyl-groups <=> 2 H2O + Alpha-linolenoyl-groups + 2 FERRICYTOCHROME-B5
3. unnamed reaction (rxn48221): O2 + 2 H+ + Linoleoyl-groups + 2 Reduced-ferredoxins <=> 2 H2O + Alpha-linolenoyl-groups + 2 Oxidized-ferredoxins

The MetaCyc pathway above is α-linolenate biosynthesis I (plants and red algae).
Classes: α-Linolenate Biosynthesis; Unsaturated Fatty Acid Biosynthesis; Fatty Acid Biosynthesis; Fatty Acid and Lipid Biosynthesis